Target: ARSB
Organism: Homo sapiens
Identifier: P15848
Protein name: Arylsulfatase B

Regulation collected from pathway and interaction resources:
Signalling regulators without a cited paper, each activates ARSB: SUMF1 [Wang]
AR (Androgen receptor) regulates transcription of ARSB [HTRIdb; PMID 20610535]
MYC (Myc proto-oncogene protein) induces transcription of ARSB [DoRothEA-A, HTRI, HTRIdb, RegNetwork, TRED, DoRothEA confidence A; PMID 12695333]

Intercellular roles and location: ecm, extracellular, intracellular